Proposed schematic model illustrating the contribution of TpxD and CodY to the pneumococcal global transcriptional response to H2O2
CodY Regulates Thiol Peroxidase Expression as Part of the Pneumococcal Defense Mechanism against H2O2 Stress. Barak Hajaj, et al. Front Cell Infect Microbiol. 2017;7:210. PMC5443158, F6

Proposed schematic model illustrating the contribution of TpxD and CodY to the pneumococcal global transcriptional response to H2O2. Under oxidative stress conditions H2O2 activates directly or indirectly a cascade of genes and transcription factors (TF), among them CodY (1). We speculate that CodY activation by H2O2 is due to a conformational change originating from specific cysteine oxidation (2). As a result, CodY binding to tpxD regulatory sequence is enhanced, leading to TpxD up-regulation (3), thereby preventing the accumulation of high H2O2 levels. BCAA are known to enhance CodY binding to DNA (4), thereby inducing tpxD expression (3). Under oxidative stress conditions, CodY modulates the intracellular level of BCAA through the up-regulation of the BCAA transporter, brnQ (5) and down-regulation of the BCAA biosynthetic machinery (ilv) (6). Consequently, the need for pyruvate, which is the central precursor in BCAA biosynthesis, is expected to decrease (7) leading to a shift in glucose catabolism toward the pentose phosphate pathway (PPP). This metabolic shift will result in increased NADPH formation (8), thus enhancing TpxD recycling by the thioredoxin-thioredoxin reductase system.
